MNXR108641: beta-cyclopiazonate:(acceptor) oxidoreductase (cyclizing)

Reaction: Reduced acceptor + (6aR,11aS,11bR)-10-acetyl-11-hydroxy-7,7-dimethyl-2,6,6a,7,11a,11b-hexahydro-9H-pyrrolo[1',2':2,3]isoindolo[4,5,6-cd]indol-9-one = (5S)-3-acetyl-4-hydroxy-5-{[4-(3-methylbut-2-en-1-yl)-1H-indol-3-yl]methyl}-1,5-dihydro-2H-pyrrol-2-one + Acceptor
Not balanced or not checked.
EC numbers: 1.21.99.1 (beta-cyclopiazonate dehydrogenase)

The same reaction in each source database:
- KEGG R04080 (beta-cyclopiazonate:(acceptor) oxidoreductase (cyclizing)): beta-Cyclopiazonate + Acceptor <=> Cyclopiazonic acid + Reduced acceptor
